Reaction: Dehydro-TDP (MNXM1137239) + ADP (MNXM40333) = Dehydro-TMP (MNXM1137240) + ATP (MNXM3)
Not balanced or not checked.
Compounds:
- Dehydro-TDP (MNXM1137239; sabiorkM:31541)
- ADP (MNXM40333; chebi:456216), C10H12N5O10P2, charge -3, SMILES NC1=NC=NC2=C1N=CN2[C@@H]1O[C@H](COP(=O)([O-])OP(=O)([O-])[O-])[C@@H](O)[C@H]1O
- Dehydro-TMP (MNXM1137240; sabiorkM:31542)
- ATP (MNXM3; chebi:30616), C10H12N5O13P3, charge -4, SMILES NC1=NC=NC2=C1N=CN2[C@@H]1O[C@H](COP(=O)([O-])OP(=O)([O-])OP(=O)([O-])[O-])[C@@H](O)[C@H]1O

The same reaction in each source database:
- SABIO-RK: ATP + Dehydro-TMP = ADP + Dehydro-TDP

Names: dTMP kinase
EC numbers: 2.7.4.9 (dTMP kinase)
Source identifiers: SABIO-RK 15419
MetaNetX MNXR194863
